Kinetic measurements of one enzymatic reaction
Mus musculus: alcohol sulfotransferase (EC 2.8.2.2), Sult2b1 (O35400). Source: Conservation of the hydroxysteroid sulfotransferase SULT2B1 gene structure in the mouse: pre- and postnatal expression, kinetic analysis of isoforms, and comparison with prototypical SULT2A1 (PMID 12639899).
  - forward direction; recombinant; pH 7.5, 37 °C; concentration(3'-Phosphoadenylyl sulfate) 0.0001 M, concentration(unknown compound) 0.01 mg/ml, concentration(Cholesterol) 0 to 2e-05 M, Km(Cholesterol) 8.8e-07 M
  - forward direction; recombinant; pH 7.5, 37 °C; kcat/Km(Cholesterol) 1.94e+04 M^-1 s^-1, Km(Cholesterol) 8.7e-07 M, concentration(unknown compound) 0.005 mg/ml, concentration(3'-Phosphoadenylyl sulfate) 0.0001 M, concentration(Cholesterol) 0 to 2e-05 M
Mus musculus: alcohol sulfotransferase (EC 2.8.2.2), Sult2a1 (P52843). Source: Conservation of the hydroxysteroid sulfotransferase SULT2B1 gene structure in the mouse: pre- and postnatal expression, kinetic analysis of isoforms, and comparison with prototypical SULT2A1 (PMID 12639899).
  - forward direction; tissue adrenal gland; concentration(Enzyme) 0.1 mg/ml, kcat/Km(Cholesterol) 200 M^-1 s^-1, concentration(3''-Phosphoadenylyl sulfate) 0.0001 M, concentration(Cholesterol) 0 to 2e-05 M
Rattus norvegicus: alcohol sulfotransferase (EC 2.8.2.2), Sult2b1 (Q29YR5). Source: Cloning, characterization and tissue expression of rat SULT2B1a and SULT2B1b steroid/sterol sulfotransferase isoforms: divergence of the rat SULT2B1 gene structure from orthologous human and mouse genes (PMID 16368200).
  - forward direction; tissue skin; rate law Michaelis-Menten; recombinant; pH 7.5, 37 °C; concentration(3'-Phosphoadenylyl sulfate) 0.0001 M, concentration(unknown compound) 0.005 mg/ml, Km(Cholesterol) 1.7e-06 M

Reaction: 3'-Phosphoadenylyl sulfate + Cholesterol <-> Adenosine 3',5'-bisphosphate + Cholesterol sulfate (SABIO-RK)